Kinetic measurements of one enzymatic reaction
Bacillus subtilis: cellulase (EC 3.2.1.4), Q45532. Source: Construction and characterization of the chimeric enzymes between the Bacillus subtilis cellulase and an alkalophilic Bacillus cellulase (PMID 1899090).
  - forward direction; recombinant; pH 5, 30 °C; kcat 2.2e+04 s^-1, Km(4-Nitrophenyl-beta-cellobioside) 0.0011 M, kcat/Km(4-Nitrophenyl-beta-cellobioside) 2e+07 M^-1 s^-1, concentration(unknown compound) 8.3e-11 M, concentration(4-Nitrophenyl-beta-cellobioside) 0.0002 to 0.007 M
  - forward direction; recombinant; pH 6, 30 °C; concentration(unknown compound) 8.3e-11 M, kcat/Km(4-Nitrophenyl-beta-cellobioside) 2.3e+07 M^-1 s^-1, kcat 2.3e+04 s^-1, Km(4-Nitrophenyl-beta-cellobioside) 0.001 M, concentration(4-Nitrophenyl-beta-cellobioside) 0.0002 to 0.007 M
  - forward direction
Cellvibrio japonicus: endo-1,4-beta-xylanase (EC 3.2.1.8), xyn11A (Q59674). Source: Substrate specificity in glycoside hydrolase family 10. Tyrosine 87 and leucine 314 play a pivotal role in discriminating between glucose and xylose binding in the proximal active site of Pseudomonas cellulosa xylanase 10A (PMID 10767281).
  - forward direction; recombinant; pH 7.2, 37 °C; kcat 2.083 ± 0.25 s^-1, kcat/Km(4-Nitrophenyl-beta-cellobioside) 50 M^-1 s^-1, Km(4-Nitrophenyl-beta-cellobioside) 0.041 ± 0.0052 M
  - forward direction
Clostridium thermocellum: cellulose 1,4-beta-cellobiosidase (non-reducing end) (EC 3.2.1.91).
  - forward direction; recombinant; pH 6, 65 °C; Km(4-Nitrophenyl-beta-cellobioside) 1.67e-06 M, concentration(4-Nitrophenyl-beta-cellobioside) 0 to 0.005 M, Vmax 0.0002517 mol s^-1 g^-1
  - forward direction; rate law Product inhibition; recombinant; pH 6, 65 °C; Ki(beta-Cellobiose) 0.00029 M, concentration(4-Nitrophenyl-beta-cellobioside) 0.005 M
Oryza sativa: beta-glucosidase (EC 3.2.1.21), BGLU7 (Q75I93). Source: Beta-glucosidase, exo-beta-glucanase and pyridoxine transglucosylase activities of rice BGlu1 (PMID 14692878).
  - forward direction; rate law Michaelis-Menten; recombinant; pH 5, 30 °C; Km(4-Nitrophenyl-beta-cellobioside) 0.00078 ± 4e-05 M, kcat 2.48 ± 0.04 s^-1, kcat/Km(4-Nitrophenyl-beta-cellobioside) 3180 ± 130 M^-1 s^-1

Reaction: H2O + 4-Nitrophenyl-beta-cellobioside <-> beta-Cellobiose + p-Nitrophenol (SABIO-RK)